A KEGG ortholog group

## Pathways
  PI3K-Akt signaling pathway (map04151)
  Cornified envelope formation (map04382)
  Focal adhesion (map04510)
  ECM-receptor interaction (map04512)
  Integrin signaling (map04518)
  Toxoplasmosis (map05145)
  Amoebiasis (map05146)
  Human papillomavirus infection (map05165)
  Pathways in cancer (map05200)
  Small cell lung cancer (map05222)

## Diseases
  Epidermolysis bullosa, junctional (H00586)

This ortholog is laminin, gamma 2.
KEGG ortholog K06246
Symbol: LAMC2

## Genes in model organisms
  Homo sapiens (human): LAMC2
  Mus musculus (house mouse): Lamc2
  Rattus norvegicus (rat): Lamc2
  Danio rerio (zebrafish): lamc2

## References
  Kallunki P et al. A truncated laminin chain homologous to the B2 chain: structure, spatial expression, and chromosomal assignment. J Cell Biol 119:679-93 (1992) PMID:1383240
  Durbeej M. Laminins. Cell Tissue Res 339:259-68 (2010) doi:10.1007/s00441-009-0838-2
